IL25
Organism: Homo sapiens
Protein name: Interleukin-25

Receptors in cell-cell communication lists:
- IL17RB (Interleukin-17 receptor B): listed by CellTalkDB, ConnectomeDB2025, Guide to Pharmacology (via LIANA), HPMR (via LIANA), ICELLNET (via LIANA), ICELLNET v2, LRdb, NicheNet v1, NicheNet v2, OmniPath ligrecextra, Qiao 2014, Ramilowski 2015, connectomeDB2020, iTALK; Cytokine: IL17 family; secreted ligand; literature supported; stimulation; cytokine; PMID 24011563, 11058597, 35863378, 19838198
- IL17RA+IL17RB: listed by CellChatDB (via LIANA), CellChatDB v2, CellPhoneDB (via LIANA), CellPhoneDB v5, Cellinker (via LIANA), LIANA consensus, OmniPath ligrecextra; IL17 signalling; secreted signaling; KEGG: hsa04060; Signaling by Interleukin; ligand-receptor; PMID 18768888, 11058597, 19838198, 25204502
- IL17RA (Interleukin-17 receptor A): listed by ConnectomeDB2025, Guide to Pharmacology (via LIANA), NicheNet v1, NicheNet v2, OmniPath ligrecextra, Qiao 2014; stimulation; PMID 11058597, 19838198
- ESR1 (Estrogen receptor): listed by NicheNet v1, Qiao 2014; predicted
- ESR2 (Estrogen receptor beta): listed by NicheNet v1, Qiao 2014; predicted
- MED17 (Mediator of RNA polymerase II transcription subunit 17): listed by Qiao 2014
- MED30 (Mediator of RNA polymerase II transcription subunit 30): listed by Qiao 2014
- MED4 (Mediator of RNA polymerase II transcription subunit 4): listed by Qiao 2014
- MYLK2 (Myosin light chain kinase 2, skeletal/cardiac muscle): listed by NicheNet v1; predicted
- NCOA3 (Nuclear receptor coactivator 3): listed by Qiao 2014
- NCOR1 (Nuclear receptor corepressor 1): listed by Qiao 2014